References for The Membrane Trafficking Yip (Yip) Family (TC 9.B.135)

Brandl, K., W. Tomisato, X. Li, C. Neppl, E. Pirie, W. Falk, Y. Xia, E.M. Moresco, R. Baccala, A.N. Theofilopoulos, B. Schnabl, and B. Beutler. (2012). Yip1 domain family, member 6 (Yipf6) mutation induces spontaneous intestinal inflammation in mice. Proc. Natl. Acad. Sci. USA 109: 12650-12655.
Chen, C.Z. and R.N. Collins. (2005). Analysis and properties of the yeast YIP1 family of Ypt-interacting proteins. Methods Enzymol 403: 333-339.
Kitta, S., T. Kaminishi, M. Higashi, T. Shima, K. Nishino, N. Nakamura, H. Kosako, T. Yoshimori, and A. Kuma. (2024). YIPF3 and YIPF4 regulate autophagic turnover of the Golgi apparatus. EMBO. J. 43: 2954-2978.
Kranjc, T., E. Dempsey, G. Cagney, N. Nakamura, D.C. Shields, and J.C. Simpson. (2017). Functional characterisation of the YIPF protein family in mammalian cells. Histochem Cell Biol 147: 439-451.
Ni, D., X. Huang, Z. Wang, L. Deng, L. Zeng, Y. Zhang, D. Lu, and X. Zou. (2020). Expression characterization and transcription regulation analysis of porcine Yip1 domain family member 3 gene. Asian-Australas J Anim Sci 33: 398-407.
Shaik, S., H. Pandey, S.K. Thirumalasetti, and N. Nakamura. (2019). Characteristics and Functions of the Yip1 Domain Family (YIPF), Multi-Span Transmembrane Proteins Mainly Localized to the Golgi Apparatus. Front Cell Dev Biol 7: 130.
Soonthornsit, J., N. Sakai, Y. Sasaki, R. Watanabe, S. Osako, and N. Nakamura. (2017). YIPF1, YIPF2, and YIPF6 are medial-/trans-Golgi and trans-Golgi network-localized Yip domain family proteins, which play a role in the Golgi reassembly and glycan synthesis. Exp Cell Res 353: 100-108.
Tanimoto, K., K. Suzuki, E. Jokitalo, N. Sakai, T. Sakaguchi, D. Tamura, G. Fujii, K. Aoki, S. Takada, R. Ishida, M. Tanabe, H. Itoh, Y. Yoneda, M. Sohda, Y. Misumi, and N. Nakamura. (2011). Characterization of YIPF3 and YIPF4, cis-Golgi Localizing Yip domain family proteins. Cell Struct Funct 36: 171-185.